CMP-N-acetylneuraminate + Sialyl T antigen <=> CMP + G00027
KEGG reaction R05914

## Equation
CMP-N-acetylneuraminate + Sialyl T antigen <=> CMP + G00027

## Pathways
* Mucin type O-glycan biosynthesis (map00512)
* Metabolic pathways (map01100)

## Enzymes
* 2.4.99.4 Transferred to (EC 2.4.3.3)
* 2.4.99.8 Transferred to (EC 2.4.3.7)

## Orthologs
* N-acetylgalactosaminide alpha-2,6-sialyltransferase (sialyltransferase 7C) (ST6GALNAC3, K03373): human ST6GALNAC3
* N-acetylgalactosaminide alpha-2,6-sialyltransferase (sialyltransferase 7D) (ST6GALNAC4, K03374): human ST6GALNAC4
* alpha-N-acetylgalactosaminide alpha-2,6-sialyltransferase (sialyltransferase 7A) (ST6GALNAC1, K03479): human ST6GALNAC1
* alpha-N-acetylgalactosaminide alpha-2,6-sialyltransferase (sialyltransferase 7B) (ST6GALNAC2, K06616): human ST6GALNAC2
